# PsiR regulon

Organism: Sinorhizobium meliloti 1021
Source: RegPrecise 3
Regulator type: Transcription factor
Size: 8 genes in 2 operons
Method: comparative genomics reconstruction; positions are relative to the first gene's start codon

Regulated operons:
Operon psiA-psiB-psiC-psiD-psiE-psiK-fucA2
  Sites: TTGCACCATCGATTGTGCAA at -173 (score 6.6); AAGAAATATCGATTGTGCAA at -151 (score 5.4)
  psiA (SMb20484): Predicted psicose ABC transporter, substrate-binding protein
  psiB (SMb20485): Predicted psicose ABC transporter, ATP-binding protein
  psiC (SMb20486): Predicted psicose ABC transporter, inner membrane protein
  psiD (SMb20487): Predicted psicose ABC transporter, inner membrane protein
  psiE (SMb20488): Fructose:psicose-3-epimerase (EC 5.3.1.-)
  psiK (SMb20489): Predicted fructokinase, FGGY family
  fucA2 (SMb20490): Ribulose-5-phosphate 4-epimerase and related epimerases and aldolases
Operon psiR
  Sites: TTGCACAATCGATATTTCTT at -142 (score 5.4); TTGCACAATCGATGGTGCAA at -120 (score 6.6)
  psiR (SMb20483): Predicted transcriptional regulator for psicose utilization, LacI family

Biological process: Psicose utilization
Effector: Psicose
Regulator family: LacI
Regulator locus tag: SMb20483
Regulog: PsiR - Rhizobiales
